Biosynthesis of plantaricyclin in Lactobacillus plantarum

Organism: Lactobacillus plantarum (NCBI taxon 1590)
Biosynthetic class: ribosomal, RiPP
Locus: NDXC01000075.1, positions 9158-12204
Annotation: completeness unknown, quality questionable.

Compounds
plantaricyclin: bioactivity: antibacterial

Genes, in cluster order
plcC (B5J96_2982, PCL98047.1; 56 aa, + strand): plantaricyclin A related protein
plcB (B5J96_2983, PCL98048.1; 173 aa, - strand): plantaricyclin A related protein
plcE (B5J96_2984, PCL98049.1; 214 aa, - strand): plantaricyclin A membrane transporter
plcT (B5J96_2985, PCL98050.1; 227 aa, - strand): plantaricyclin A ATP-binding protein. predicted role: transport
plcI (B5J96_2986, PCL98051.1; 54 aa, - strand): plantaricyclin A immunity protein
plcD (B5J96_2986B, PCL98052.1; 161 aa, - strand): plantaricyclin A immunity protein
plcA (B5J96_2987, PCL98053.1; 91 aa, - strand): plantaricyclin A precursor. predicted role: biosynthetic; domains BacteriocIIc_cy

References: PMID 29030449, doi:10.1128/aem.01801-17